Pathway figure: Isobutanol biosynthesis pathway and associated enzymes for heterologous isobutanol production in Z
Paper: Metabolic engineering of Zymomonas mobilis for anaerobic isobutanol production. Mengyue Qiu, et al. Biotechnol Biofuels. 2020;13:15. PMC6982386, F2

Caption: Isobutanol biosynthesis pathway and associated enzymes for heterologous isobutanol production in Z. mobilis. G3P glyceraldehyde 3-phosphate, Als acetolactate synthase, IlvC ketol-acid reductoisomerase, IlvD dihydroxy-acid dehydratase, KdcA 2-ketoacid decarboxylase, Pdc pyruvate dehydrogenase, Adh alcohol dehydrogenase, Adhs alcohol dehydrogenases. The codon-optimized heterologous KdcA from Lactococcus lactis for isobutanol production has red-color font in the gray-color shaded diamond shape. Enzymes with blue-color font refer to native genes in Z. mobilis
